CHRNG (Homo sapiens): relations recorded in Comparative Toxicogenomics Database
This database curates links between chemicals and genes. Its gene-to-gene pairs are inferred by rule, often only because both genes are linked to the same chemical, so the cited papers may not show a direct effect.

CHRNG has its state changed by ACHE [PMID 22240983, 22461452, 22542756]; ALB [PMID 22461452, 26902639, 31362050]; BCHE [PMID 22461452, 23178380]; BDNF [PMID 22461452, 30200437]; CHD8 [PMID 22461452, 34259569]; MTHFR [PMID 22461452]; PON1 [PMID 21329748, 21807078, 22414384, 22461452, 31981688]; SLURP1 [PMID 22461452, 24365495].
CHRNG is affected by 17beta-estradiol [PMID 31614463]; CGP 52608 [PMID 28238834]; Licochalcone B [PMID 33647349]; Resveratrol [PMID 23557933]; acetylcholine; aristolochic acid A [PMID 33212167]; benzo[a]pyrene [PMID 22316170, 27901495]; carmustine [PMID 15980968]; valproic acid [PMID 29154799].
CHRNG is in a complex with CHRNA1; CHRNB1; CHRND; RORA.